One subsystem of iUMNK88_1353, a genome-scale metabolic model of Escherichia coli UMNK88: 1 reaction and 5 genes.

1. Phenylacetyl-CoA oxygenase/reductase
   Hydrogen + O2 + Phenylacetyl-CoA => 1,2-Dihydroxy-1,2-dihydrophenylacetyl-CoA  (cytosol)
   Genes: UMNK88_1797 and UMNK88_1799 and UMNK88_1796 and paaJ [UMNK88_1798] and UMNK88_1795

Subsystem: Phenylalanine Metabolism